Caption: Biosynthetic pathway proposed by within the capabilities of A. royi. Solid arrows indicate pathways where corresponding genes were found. Dashed arrows indicate alternative pathways not presently found in A. royi. Horizontal arrows indicate desaturation, vertical arrows pointing downwards indicate elongation, vertical arrows pointing upwards indicate β-oxidation.
Paper: n-3 PUFA biosynthesis by the copepod Apocyclops royi documented using fatty acid profile analysis and gene expression analysis. Bolette Lykke Holm Nielsen, et al. Biol Open. 2019 Feb 15;8(2):bio038331. PMC6398464, F5
Pathway figure: Biosynthetic pathway proposed by  within the capabilities of A
